Reaction: BASR-MONOMER + PHOSPHO-BASS = BASS-MONOMER + PHOSPHO-BASR
Not balanced or not checked.
Compounds:
- BASR-MONOMER (MNXM491728; seedM:cpd28702)
- PHOSPHO-BASS (MNXM680517; seedM:cpd29494)
- BASS-MONOMER (MNXM491729; seedM:cpd28703)
- PHOSPHO-BASR (MNXM680516; seedM:cpd29493)

The same reaction in each source database:
- ModelSEED: BASR-MONOMER + PHOSPHO-BASS = BASS-MONOMER + PHOSPHO-BASR

Names: BASR-RXN.c

Source identifiers: ModelSEED rxn27733
MetaNetX MNXR178116
